MNXR134367: R03472

Reaction: 4-amino-5-hydroxymethyl-2-methylpyrimidine = 5-amino-1-(5-phospho-beta-D-ribosyl)imidazole
Not balanced or not checked.

The same reaction in each source database:
- BiGG TBT: 4-Amino-5-hydroxymethyl-2-methylpyrimidine = 5-amino-1-(5-phospho-D-ribosyl)imidazole
- ModelSEED rxn02485 (R03472): Toxopyrimidine = AIR
